The plastidic methylerythritol 4-phosphate (MEP) biosynthetic pathway in plants
Genome-Wide Association Study and Pathway-Level Analysis of Kernel Color in Maize. Brenda F. Owens, et al. G3 (Bethesda). 2019 Jun;9(6):1945-1955. PMC6553525, F1

The plastidic methylerythritol 4-phosphate (MEP) biosynthetic pathway in plants. Compound names and abbreviations are as listed in the figure. Enzyme names and abbreviations: DOXP synthase (DXS), DOXP reductoisomerase (DXR), MEP cytidyltransferase (MCT), CDP-ME synthase (DMES), DP-ME kinase (CMK), MECP synthase (MDS, MECS), 4-hydroxy-3-methylbut-2-enyl-diphosphate [HMBBP] synthase (HDS), HMBBP reductase (HDR), isopentenyl pyrophosphate isomerase (IPPI), geranylgeranyl pyrophosphate synthase (GGPS).
